L-homocysteine biosynthesis in Leptospira borgpetersenii serovar Hardjo-bovis (strain JB197)

Class: Amino-acid biosynthesis

Sub-pathway: L-homocysteine from S-adenosyl-L-homocysteine
Step 1 of 1: Adenosylhomocysteinase, gene ahcY (LBJ_4089), UniProt Q04NN6, EC 3.13.2.1
  S-adenosyl-L-homocysteine + H2O = L-homocysteine + adenosine [RHEA:21708]
  Cofactors: NAD(+)
  Location: Cytoplasm
  Function: May play a key role in the regulation of the intracellular concentration of adenosylhomocysteine.
  Evidence for the pathway: by sequence model
